HCRTR1: pathway-derived functional interactions
Reactome functional interaction network. Organism: Homo sapiens.

HCRTR1 is acted on by [catalysis, shared input] CYSLTR1, CYSLTR2.
HCRTR1 is functionally linked, without direction, to [same complex, shared input] GNA11, GNA14, GNA15, GNAQ, GNB1, GNG2, HCRT.